SynGO synapse annotation of Pak2
Organism: Mus musculus
Type: Gene Ontology causal activity model
Rationale: "Biochemical fractionation followed by Western blot analysis reveals the presence of active PAK in the PSD fraction. Phosphorylated forms of PAK1, PAK2, and PAK3 (p-PAK1/2/3) were all present in the PSD fraction, while un-phosphorylated PAK1/3 (Up-PAK1/3) were nearly absent from the PSD fraction. As detected by the p-PAK antibody, the amount of p-PAK1 was much higher than that of p-PAK2 and p-PAK3. 29/8/2017 Pim - Authors state: "p-PAK predominantly localizes in the cell soma, dendrites, and dendritic spines while it is largely excluded from the axons and boutons of mature cortical neurons" based on IF data. However this is with a pan-PAK antibody and cannot be used w/o the biochemical purification data.. Experimental description: C57BL6 genetic background. Literal; "Mouse forebrains were homogenized in RIPA buffer..."

Annotated activities:
1. activity of Pak2 [PMID 15182717]
   occurs in: postsynaptic density (part of glutamatergic synapse (part of forebrain)) [PMID 15182717]

Gene products: Pak2